MNXR130596: glucuronosyltransferase

Reaction: UDP (MNXM1102128) + Serotonin beta-D-glucuronoside (MNXM169101) = UDP-alpha-D-glucuronate (MNXM1104890) + serotonin (MNXM357)
Not balanced or not checked.
EC numbers: 2.4.1.17 (glucuronosyltransferase)

The same reaction in each source database:
- SABIO-RK 11559: UDPglucuronate + Serotonin = UDP + Serotonin beta-D-glucuronoside
